Kinetic measurements of one enzymatic reaction
Arabidopsis thaliana: enzyme, SAMC1 (Q94AG6). Source: Molecular identification of an Arabidopsis S-adenosylmethionine transporter. Analysis of organ distribution, bacterial expression, reconstitution into liposomes, and functional characterization (PMID 16950860).
  - forward direction
  - forward direction; inhibited by S-Adenosyl-L-cysteine
  - forward direction; inhibited by S-Adenosyl-L-homocysteine
  - forward direction; inhibited by Sinefungin
Spinacia oleracea: enzyme. Source: Methionine metabolism in plants: chloroplasts are autonomous for de novo methionine synthesis and can import S-adenosylmethionine from the cytosol (PMID 15024005).
  - forward direction; tissue leaf; rate law Michaelis-Menten; pH 7.2, 25 °C; concentration(unknown compound) 8e-05 to 0.0001 g, concentration(S-Adenosyl-L-methionine) 5e-06 to 0.0001 M, Km(S-Adenosyl-L-methionine) 3.8e-05 M, Vmax 1.05e-07 mol s^-1 g^-1
  - forward direction; tissue leaf; inhibited by S-Adenosyl-L-homocysteine; rate law Competitive inhibition; pH 7.2, 25 °C; concentration(S-Adenosyl-L-methionine) 5e-06 to 0.0001 M, concentration(unknown compound) 8e-05 to 0.0001 g, concentration(S-Adenosyl-L-homocysteine) 0 to 0.0002 M, Ki(S-Adenosyl-L-homocysteine) 1.4e-05 M

Reaction: S-Adenosyl-L-methionine <-> S-Adenosyl-L-methionine (SABIO-RK)